roxatidine acetate
Homo sapiens, Comparative Toxicogenomics Database, MeSH C053742

Effects on cell and tissue processes:
- [roxatidine acetate co-treated with Tretinoin] results in increased cell death, in Lung, Cell Line, Tumor (PMID 26498558)
